Curated chemical-gene interactions, Comparative Toxicogenomics Database
Organism: Rattus norvegicus

Effects on cell and tissue processes:
- the compound results in increased positive regulation of estradiol secretion, in Granulosa Cells (PMID 29899696)

Compound: 3,4-di-O-caffeoylquinic acid (MeSH C478100)
